Patient‐specific logic models of signaling pathways from screenings on cancer biopsies to prioritize personalized combination therapies
Patient‐specific logic models of signaling pathways from screenings on cancer biopsies to prioritize personalized combination therapies. Federica Eduati, et al. Mol Syst Biol. 2020 Feb;16(2):e8664. PMC7029724, F4

Mechanisms which are differentially regulated among the patients are highlighted with thick black lines. Colored squares represent the same distribution (same color) or differential distribution (different colors) across the four patient samples.Patient‐specific predictions of new drug combinations. Predictions are ranked for each patient and color coded to compare the efficacy with the other patients.

Text mining of the figure suggests these Homo sapiens genes: EGF, TNF, EGFR, PTEN, APC, BAD, PAF1, MDM2, BID, PDPK1
